Relations of Homo sapiens SIRPG in Comparative Toxicogenomics Database, through Pathway Commons
This database curates links between chemicals and genes. Its gene-to-gene pairs are inferred by rule, often only because both genes are linked to the same chemical, so the cited papers may not show a direct effect.

SIRPG is affected by CGP 52608 [PMID 28238834]; aflatoxin B1 [PMID 27153756]; benzo[a]pyrene [PMID 27901495]; butanal [PMID 26079696]; diuron [PMID 35967413]; formaldehyde [PMID 23649840]; methyl methanesulfonate [PMID 23649840]; nickel atom [PMID 25583101]; valproic acid [PMID 29154799].
SIRPG is in a complex with RORA.